Ncoa2, nuclear receptor coactivator 2 (Rattus norvegicus)
=========================================================

Lipid-related gene in the LIPID MAPS Proteome Database (LMP012795). Gene ID 83724. UniProt Q9WUI9.

Synonyms: Tif2;
Map Location: 5q11
Summary: binds to nuclear receptor complex leading to coactivation [RGD, Feb 2006]
Function: Transcriptional coactivator for steroid receptors and nuclear receptors. Coactivator of the steroid binding domain (AF- 2) but not of the modulating N-terminal domain (AF-1). Required with NCOA1 to control energy balance between white and brown adipose tissues. Critical regulator of glucose metabolism regulation, acts as RORA coactivator to specifically modulate G6PC expression. Involved in the positive regulation of the transcriptional activity of the glucocorticoid receptor NR3C1 by sumoylation enhancer RWDD3 (By similarity)
Similarity: Belongs to the SRC/p160 nuclear receptor coactivator family
Similarity: Contains 1 bHLH (basic helix-loop-helix) domain
Similarity: Contains 1 PAS (PER-ARNT-SIM) domain
Subcellular Location: Nucleus.
Subunit: Present in a complex containing NCOA3, IKKA, IKKB, IKBKG and CREBBP. Interacts (via C-terminus) with CREBBP. Interacts with ESR1, HIF1A, NCOA1, APEX, NR3C1, NR3C2, CARM1, RARA, and RXRA. Present in a complex containing CARM1 and EP300/P300. Interacts with CASP8AP2 and TTLL5/STAMP. Interacts with PSMB9 and DDX5. Interacts (via LXXLL 1, 2 and 3 motifs) with RORA and RORC (via AF-2 motif). Interacts with RWDD3 (By similarity)
KEGG pathways: Thyroid hormone signaling pathway
GO function: DNA polymerase binding (IPI); estrogen receptor binding (IPI); glucocorticoid receptor binding (IPI); histone acetyltransferase activity (IEA); ligand-dependent nuclear receptor binding (IPI); ligand-dependent nuclear receptor transcription coactivator activity (IEA); PDZ domain binding (IPI); progesterone receptor binding (IPI); protein complex binding (IPI); retinoic acid receptor binding (IPI); retinoid X receptor binding (IPI); signal transducer activity (IEA); thyroid hormone receptor binding (IPI); transcription coactivator activity (ISS)
GO process: cerebellum development (IEP); male gonad development (IEP); positive regulation of female receptivity (IMP); positive regulation of glucocorticoid receptor signaling pathway (IMP); positive regulation of transcription from RNA polymerase II promoter (IMP); transcription, DNA-templated (IEA)
GO component: dendrite (IDA); dendritic spine (IDA); Golgi apparatus (IDA); microtubule (IDA); neuronal cell body (IDA); nucleus (IDA); postsynaptic density (IDA); presynaptic active zone (IDA); rough endoplasmic reticulum (IDA)
Domains: Domain of unknown function DUF1518; Myc-type, basic helix-loop-helix (bHLH) domain; Nuclear receptor coactivator; Nuclear receptor coactivator 2; Nuclear receptor coactivator Src-1; Nuclear receptor coactivator, Ncoa-type, interlocking; Nuclear receptor coactivator, interlocking; PAC motif; PAS domain; PAS_fold; Steroid receptor coactivator